Glutaminyl-tRNA synthetase (GLN4, YOR168W, UniProt P13188); also called Glutamine--tRNA ligase, GlnRS

Organism: Saccharomyces cerevisiae S288C
EC: 6.1.1.18
General function: Involved in nucleotide binding
Specific function: ATP + L-glutamine + tRNA(Gln) = AMP + diphosphate + L-glutaminyl-tRNA(Gln)

Reactions:
Adenosine triphosphate + L-Glutamine + tRNA(Gln) => Adenosine monophosphate + Pyrophosphate + Gln-tRNA(Gln)

Metabolites:
L-Glutamine; Adenosine monophosphate; Adenosine triphosphate; Pyrophosphate

Gene Ontology:
Component: cell part; intracellular part; cytoplasm
Function: nucleoside binding; purine nucleoside binding; adenyl nucleotide binding; adenyl ribonucleotide binding; ATP binding; ligase activity, forming carbon-oxygen bonds; ligase activity, forming aminoacyl-tRNA and related compounds; catalytic activity; aminoacyl-tRNA ligase activity; nucleotide binding; ligase activity; binding; glutamine-tRNA ligase activity
Process: macromolecule biosynthetic process; cellular macromolecule biosynthetic process; translation; metabolic process; macromolecule metabolic process; glutaminyl-tRNA aminoacylation; cellular macromolecule metabolic process; biosynthetic process; RNA metabolic process; ncRNA metabolic process; tRNA metabolic process; tRNA aminoacylation; tRNA aminoacylation for protein translation

References:
PMID 3301841, PMID 8972579, PMID 9169874, PMID 14562106, PMID 17563356